ART5 (SGD:S000003300)
GO-CAM causal activity model. Organism: Saccharomyces cerevisiae S288C.

Annotated activities:
- ART5 acts in ubiquitin-dependent endocytosis [PMID 18976803]
- ART5 has ubiquitin protein ligase binding; input RSP5 [PMID 18976803]
Other statements:
- ART5 (located in cytosol) [PMID 26928762]